geranyl acetate
Pelophylax nigromaculatus, Comparative Toxicogenomics Database, MeSH C432872

Effects on cell and tissue processes:
- geranyl acetate results in decreased positive regulation of neuronal action potential, in Sciatic Nerve (PMID 26038703)
